NLGN2
Organism: Homo sapiens
Protein name: Neuroligin-2

Receptors in cell-cell communication lists:
1. NRXN1 (Neurexin-1): listed by Baccin 2019 (via LIANA), CellPhoneDB v5, CellTalkDB, Cellinker (via LIANA), ConnectomeDB2025, EMBRACE (via LIANA), LIANA consensus, LRdb, NicheNet v1, NicheNet v2, OmniPath ligrecextra, Ramilowski 2015, connectomeDB2020, iTALK; Signaling by Neuroligin; ligand-receptor; plasma membrane ligand; inferred from the human pair; literature supported; stimulation; PMID 29100073, 8576240, 16242404, 21424692, 18923512
2. NRXN2 (Neurexin-2): listed by Baccin 2019 (via LIANA), CellPhoneDB v5, CellTalkDB, Cellinker (via LIANA), ConnectomeDB2025, EMBRACE (via LIANA), LIANA consensus, LRdb, NicheNet v1, NicheNet v2, OmniPath ligrecextra, Ramilowski 2015, connectomeDB2020, iTALK; Signaling by Neuroligin; ligand-receptor; plasma membrane ligand; inferred from the human pair; literature supported; stimulation; PMID 29100073, 8576240, 21424692, 18923512
3. NRXN3 (Neurexin-3): listed by Baccin 2019 (via LIANA), CellPhoneDB v5, CellTalkDB, Cellinker (via LIANA), ConnectomeDB2025, EMBRACE (via LIANA), LIANA consensus, LRdb, NicheNet v1, NicheNet v2, OmniPath ligrecextra, Ramilowski 2015, connectomeDB2020, iTALK; Signaling by Neuroligin; ligand-receptor; plasma membrane ligand; inferred from the human pair; literature supported; stimulation; PMID 29100073, 8576240, 18923512
4. MDGA1 (MAM domain-containing glycosylphosphatidylinositol anchor protein 1): listed by CellTalkDB, NicheNet v2; PMID 28641112
5. A0A0A0MR89: listed by OmniPath ligrecextra; PMID 8576240
6. LHFPL4 (LHFPL tetraspan subfamily member 4 protein): listed by ConnectomeDB2025; inferred from the human pair; PMID 29742426
7. NLGN1 (Neuroligin-1): listed by NicheNet v1; predicted